Organism: Sphingomonas wittichii RW1
Source: RegPrecise 3
Regulator type: Transcription factor
Regulation mode: repressor
Size: 3 genes in 2 operons
Method: comparative genomics reconstruction; positions are relative to the first gene's start codon

Regulated operons:
- nrdA. Sites: GCACTATAGGTTGTGT at -234 (score 5); GCGCTAGAGATGGTGG at -203 (score 4.3). Genes: nrdA (Swit_1504): Ribonucleotide reductase of class Ia (aerobic), alpha subunit (EC 1.17.4.1).
- Swit_1505-nrdB. Site: ACACAAGCTCTTGTGG at -191 (score 4.8). Genes: Swit_1505: hypothetical protein; nrdB (Swit_1506): Ribonucleotide reductase of class Ia (aerobic), beta subunit (EC 1.17.4.1).

Regulon: NrdR regulon
Biological process: Deoxyribonucleotide biosynthesis
Effector: Deoxyribonucleotides
Regulator family: NrdR
Regulator locus tag: Swit_1132
Regulog: NrdR - Sphingomonadales
